# C1b-C2x:*-*:C1b+C2c-C1x+C2y; C2a-C1x:*-C1z:C2c-C2y; C2b-C1x:*-*:C1b+C2c-C1x+C1z; C2c-C1z:*-C1x:C1a+C1a+C2b-C1a+C1a+C1x
KEGG reaction class RC02588 (atom-type changes at the reaction centre, the different atoms and the matched atoms)

[Substrate-product pairs]
(S)-beta-Bisabolene / (S)-beta-Macrocarpene

[Reactions]
(S)-beta-Bisabolene <=> (S)-beta-Macrocarpene (R09625)

[Pathways]
Sesquiterpenoid and triterpenoid biosynthesis (rn00909)

[Orthologs]
(S)-beta-macrocarpene synthase [EC:5.5.1.17] (K15797)
